A drug

## Properties
  Formula: C22H28N4O4. (C2H4O2)2
  Exact mass: 532.2533
  Mol weight: 532.59

## Efficacy
  Antineoplastic

## Class
  Antineoplastic
  DG01727  Anthraquinone antineoplastic

This drug is Ametantrone acetate (USAN).
KEGG drug D02894

## Classification
  Drug groups > Antineoplastic > DG01727  Anthraquinone antineoplastic

## Comment
  anthraquinone derivative

## Cross-references
  CAS: 70711-40-9
  PubChem: 17397051
  LigandBox: D02894
  J-GLOBAL: J395.653I
